Kinetic measurements of one enzymatic reaction
Homo sapiens: branched-chain-amino-acid transaminase (EC 2.6.1.42), BCAT2 (O15382). Source: Roles for cysteine residues in the regulatory CXXC motif of human mitochondrial branched chain aminotransferase enzyme (PMID 15182179).
  - forward direction; recombinant; pH 7.8, 37 °C; concentration(L-Valine) 0 to 0.03 M, kcat 186 s^-1, Km(L-Valine) 0.0048 ± 0.00025 M, concentration(alpha-Ketovaline) 0.002 M
  - forward direction

Reaction: L-Valine + alpha-Ketovaline <-> L-Valine + alpha-Ketovaline (SABIO-RK)